CMP-8-amino-3,8-dideoxy-alpha-D-manno-octulosonate (cpd33296) in ModelSEED biochemistry

formula C17H26N4O14P, charge -1, mass 541.385; SMILES Nc1ccn([C@@H]2O[C@H](COP(=O)([O-])O[C@]3(C(=O)[O-])C[C@@H](O)[C@@H](O)[C@@H]([C@H](O)C[NH3+])O3)[C@@H](O)[C@H]2O)c(=O)n1; InChIKey DRAKZHNWGXXUTP-XKKDATLGSA-M

Synonyms: CMP-8-amino-3,8-dideoxy-alpha-D-manno-oct-2-ulosonate; CMP-Kdo8N

MetaCyc CPD-18062; ChEBI 91089

Formed in:
- CTP + 8-amino-3,8-dideoxy-D-manno-2-octulosonate => PPi + CMP-8-amino-3,8-dideoxy-alpha-D-manno-octulosonate (rxn44685, EC 2.7.7.90)
Consumed in:
- Lipid IV(A) + CMP-8-amino-3,8-dideoxy-alpha-D-manno-octulosonate <=> CMP + H+ + alpha-Kdo8N-(2->6)-lipid IVA (rxn45144, EC 2.4.99.-)